Obesity downregulates lipid metabolism genes in first trimester placenta
Obesity downregulates lipid metabolism genes in first trimester placenta. Aisha Rasool, et al. Sci Rep. 2022;12:19368. PMC9653480, F6

Summary and proposed model of impact of maternal obesity on placental lipid metabolism. High maternal triglycerides (TG) drive fatty acid uptake into the trophoblast, increasing (green) peroxisomal ACOX1 protein (star symbol/shape) activity and oxidation of long chain fatty acids, including PPARα ligands. The decrease in endogenous ligands for PPARα reduces PPAR response element (PPRE) binding and thus decreases (red) the expression of PPARα target genes (e.g. MFSD2a, CPT2, PLIN2, ACOX1 in oval shapes). Low MFSD2a levels may reduce DHA uptake, another PPARα ligand, further decreasing this pathway. Reduction in lipid esterification and storage may lead to accumulation of free FA and lipotoxicity as seen later in gestation. Red dotted lines = inhibition of PPARα target genes Red arrows = inhibition of FA entry to pathway.

Possible Homo sapiens genes, matched automatically to the figure's text: TG, LPL, ACOX1, PPARA
Possible Mus musculus genes, matched automatically to the figure's text: Tg, Lpl, Acox1, Ppara, Acc
